Organism: Homo sapiens
Source: CollecTRI2
Regulator class: candidate transcription cofactor
Content: signed links from curated resources and from text mining of abstracts (ExTRI2); counts in brackets are statements of an increase or a decrease

Repressed targets (1):
- GNRH1 (gonadotropin releasing hormone 1): ExTRI2; PMID 17920292

Targets with no sign in the literature, given a positive sign by the database's default rules (1):
- CBX5 (chromobox 5): ExTRI2; PMID 34458856

Regulator: RBMXL1 (RBMX like 1)
